Reaction: O-[S-(15Z-tetratriacontenoylpantetheine)-4'-phosphoryl]-L-serine(1-) residue (MNXM11080) + H(+) (MNXM1) + a malonyl-[acp] (MNXM731939) = O-{S-[(17Z)-3-oxohexatriacontenoylpantetheine]-4'-phosphoryl}-L-serine(1-) residue (MNXM11082) + CO2 (MNXM13) + a soluble [acyl-carrier protein] (MNXM740695)
Mass and charge balanced.
Compounds:
- O-[S-(15Z-tetratriacontenoylpantetheine)-4'-phosphoryl]-L-serine(1-) residue (MNXM11080; chebi:87877), C48H89N3O9PS*2, charge -1, SMILES [*]N[C@@H](COP(=O)([O-])OCC(C)(C)[C@@H](O)C(=O)NCCC(=O)NCCSC(=O)CCCCCCCCCCCCC/C=C\CCCCCCCCCCCCCCCCCC)C([*])=O
- H(+) (MNXM1; mnx:PROTON), H, charge 1, SMILES [H+]
- a malonyl-[acp] (MNXM731939; metacycM:MALONYL-ACP), C17H26N3O11PS*2, charge -2, SMILES [*]N[C@@H](COP(=O)([O-])OCC(C)(C)[C@@H](O)C(=O)NCCC(=O)NCCSC(=O)CC(=O)[O-])C([*])=O
- O-{S-[(17Z)-3-oxohexatriacontenoylpantetheine]-4'-phosphoryl}-L-serine(1-) residue (MNXM11082; chebi:87916), C50H91N3O10PS*2, charge -1, SMILES [*]N[C@@H](COP(=O)([O-])OCC(C)(C)[C@@H](O)C(=O)NCCC(=O)NCCSC(=O)CC(=O)CCCCCCCCCCCCC/C=C\CCCCCCCCCCCCCCCCCC)C([*])=O
- CO2 (MNXM13; chebi:16526), CO2, charge 0, SMILES O=C=O
- a soluble [acyl-carrier protein] (MNXM740695; metacycM:ACP), C14H25N3O8PS*2, charge -1, SMILES [*]N[C@@H](COP(=O)([O-])OCC(C)(C)[C@@H](O)C(=O)NCCC(=O)NCCS)C([*])=O

The same reaction in each source database:
- MetaCyc: a cis-delta15-C34:1-[acp] + a malonyl-[acp] + H+ => a cis-delta17-3-oxo-C36:1-[acp] + a soluble [acyl-carrier protein] + CO2

Names: cis-delta17-3-oxo-C36:1-[acyl-carrier protein] synthase; meromycolic acid 3-oxoacyl-(acyl carrier protein) synthase I
EC numbers: 2.3.1.293 (meromycolic acid 3-oxoacyl-(acyl carrier protein) synthase I)
Source identifiers: MetaCyc RXN1G-840
MetaNetX MNXR123620
